# Acvr2b+Bmpr1b
Organism: Mus musculus

Ligands in cell-cell communication lists:
Bmp2 (Bone morphogenetic protein 2): listed by LIANA mouse consensus
Bmp4 (Bone morphogenetic protein 4): listed by LIANA mouse consensus
Bmp5 (Bone morphogenetic protein 5): listed by LIANA mouse consensus
Bmp6 (Bone morphogenetic protein 6): listed by LIANA mouse consensus
Bmp7 (Bone morphogenetic protein 7): listed by LIANA mouse consensus
Bmp8a (Bone morphogenetic protein 8A): listed by LIANA mouse consensus
Gdf5 (Growth/differentiation factor 5): listed by LIANA mouse consensus
Gdf6 (Growth/differentiation factor 6): listed by LIANA mouse consensus
Gdf7 (Growth/differentiation factor 7): listed by LIANA mouse consensus